A glycan

## Properties
Mass: 835.7 (Ser)
Composition: (Gal)2 (GalNAc)1 (GlcA)1 (Xyl)1 (Ser)1

The glycan described above: (Gal)2 (GalNAc)1 (GlcA)1 (Xyl)1 (Ser)1
KEGG glycan G10907

## Cross-references
CCSD
GlyTouCan: G92237PN
JCGGDB: JCGG-STR030321
